Pathway figure: Mitochondrial fission induced by the activation of the non-canonical Wnt signaling pathway in dendritic spines
Paper: How the Wnt signaling pathway protects from neurodegeneration: the mitochondrial scenario. Macarena S. Arrázola, et al. Front Cell Neurosci. 2015;9:166. PMC4419851, F3
Text mining of the figure suggests these Homo sapiens genes: PRKCA, PRKCH, PRKCE, PRKCI, PRKCB, PRKD3, CAMK2B, WNT5A, PRKCQ, PRKCD, PRKCZ, PRKCG

Caption: Model of mitochondrial fission induced by the activation of the non-canonical Wnt signaling pathway in dendritic spines. Mitochondrial dynamics. Wnt5a ligand binds to its Fz receptor and activates the Wnt/Ca2+signaling pathway to promote mitochondrial fission in the postsynaptic area. Wnt5a increases intracellular Ca2+, following the activation of kinases (PKC and CaMKII) and phosphatases (calcineurin), which in turn activates Drp1 through the regulation of its phosphorylation and dephosphorylation states. Drp1 translocates from the cytoplasm to the mitochondrial surface to induce mitochondrial fission. Mitochondrial movement. The importance of the dendritic distribution of mitochondria in the generation of new spines and synaptic plasticity has been established. Once Drp1 is activated and induces mitochondrial fission, new mitochondria could mobilize to dendritic spines to support the energy demands associated with neural activity.
